IGF-IGF1R-PI3K signaling pathway
KEGG network element N00582, Homo sapiens
Type: Reference

Definition
IGF1 -> IGF1R -> PI3K -> PIP3 -> AKT -| (TSC1+TSC2) -| RHEB -> MTOR -| EIF4EBP1

Steps
1) IGF1 activates IGF1R.
2) IGF1R activates PI3K (PIK3CA, PIK3CB, PIK3CD).
3) PI3K leads to PIP3 (Phosphatidylinositol-3, 4, 5-trisphosphate).
4) PIP3 activates AKT (AKT1, AKT2, AKT3).
5) AKT inhibits (TSC1+TSC2).
6) (TSC1+TSC2) inhibits RHEB.
7) RHEB activates MTOR.
8) MTOR inhibits EIF4EBP1.

Metabolites
Phosphatidylinositol-3,4,5-trisphosphate (C05981)

Genes
IGF1; insulin like growth factor 1 (GeneID 3479)
IGF1R; insulin like growth factor 1 receptor (GeneID 3480)
PIK3CA; phosphatidylinositol-4,5-bisphosphate 3-kinase catalytic subunit alpha (GeneID 5290)
PIK3CB; phosphatidylinositol-4,5-bisphosphate 3-kinase catalytic subunit beta (GeneID 5291)
PIK3CD; phosphatidylinositol-4,5-bisphosphate 3-kinase catalytic subunit delta (GeneID 5293)
AKT1; AKT serine/threonine kinase 1 (GeneID 207)
AKT2; AKT serine/threonine kinase 2 (GeneID 208)
AKT3; AKT serine/threonine kinase 3 (GeneID 10000)
TSC1; TSC complex subunit 1 (GeneID 7248)
TSC2; TSC complex subunit 2 (GeneID 7249)
RHEB; Ras homolog, mTORC1 binding (GeneID 6009)
MTOR; mechanistic target of rapamycin kinase (GeneID 2475)
EIF4EBP1; eukaryotic translation initiation factor 4E binding protein 1 (GeneID 1978)

Network maps
Herpes simplex virus 1 (HSV-1) (nt06168)
Human cytomegalovirus (HCMV) (nt06167)
Human papillomavirus (HPV) (nt06166)

Pathways
PI3K-Akt signaling pathway (hsa04151)
mTOR signaling pathway (hsa04150)

References
Laplante M and Sabatini DM. mTOR signaling at a glance. J Cell Sci 122:3589-94 (2009) doi:10.1242/jcs.051011
Kim SG et al. Nutrient regulation of the mTOR complex 1 signaling pathway. Mol Cells 35:463-73 (2013) doi:10.1007/s10059-013-0138-2
Meng D et al. mTOR signaling in stem and progenitor cells. Development 145:dev152595 (2018) doi:10.1242/dev.152595
Lamming DW. Diminished mTOR signaling: a common mode of action for endocrine longevity factors. Springerplus 3:735 (2014) doi:10.1186/2193-1801-3-735
